Rtn1 (MGI:MGI:1933947)
GO-CAM causal activity model. Organism: Mus musculus.

Other statements:
- Rtn1 (located in endoplasmic reticulum) [PMID 12036513]
- Rtn1 (located in smooth endoplasmic reticulum) [GO_REF:0000008]